# ABRAXAS1
Type: protein
Organism: Homo sapiens
Identifier: Q6UWZ7
Protein name: BRCA1-A complex subunit Abraxas 1

Curated causal relations that act on it:
1. ATM (Serine-protein kinase ATM) up-regulates the activity of ABRAXAS1 by phosphorylation at Ser406 (GPGEYSRsPTF), Ser404 (MKGFGEYsRSPTF).
  Evidence (PMID 26778126; Homo sapiens): IR-Induced Double Phosphorylation of Abraxas C Terminus S404 and S406 Is ATM Dependent
  Evidence (PMID 26778126; Homo sapiens, HEK-293 cell): In this study, we demonstrate that ionizing radiation (IR)-induces ATM-dependent phosphorylation of serine 404 (S404) next to the pSPxF motif. Crystal structures of BRCT/Abraxas show that phosphorylation of S404 is important for extensive interactions through the N-terminal sequence outside the pSPxF motif and leads to formation of a stable dimer.